Organism: Homo sapiens
Source: ComPPI, location

Members (12919):
2, A0A024QZ33, A0A024QZP7, A0A024R0Y4, A0A024R3M2, A0A024R4E5, A0A024R7P0, A0A024R7W5, A0A024RCN4, A0A075B6F9, A0A075B7B5, A0A087WSW0, A0A087WSW7, A0A087WT04, A0A087WT18, A0A087WT20, A0A087WT22, A0A087WT27, A0A087WT87, A0A087WT99, A0A087WTF0, A0A087WTK3, A0A087WTM5, A0A087WTN9, A0A087WTR9, A0A087WTU3, A0A087WTY1, A0A087WTZ5, A0A087WU05, A0A087WUC8, A0A087WUD2, A0A087WUD3, A0A087WUE3, A0A087WUE4, A0A087WUH9, A0A087WUK2, A0A087WUT8, A0A087WV04, A0A087WV86, A0A087WVD1, A0A087WVD9, A0A087WVF5, A0A087WVN2, A0A087WVP4, A0A087WVP7, A0A087WVR3, A0A087WVV1, A0A087WVY3, A0A087WVZ6, A0A087WW44
A0A087WWE7, A0A087WWF6, A0A087WWI0, A0A087WWP4, A0A087WWR4, A0A087WWW8, A0A087WX19, A0A087WX45, A0A087WX59, A0A087WX60, A0A087WXB0, A0A087WXF8, A0A087WXK4, A0A087WXM8, A0A087WXP3, A0A087WXU5, A0A087WXV4, A0A087WXX1, A0A087WXZ1, A0A087WY09, A0A087WY31, A0A087WY55, A0A087WYD0, A0A087WYD5, A0A087WYF0, A0A087WYF6, A0A087WYF8, A0A087WYF9, A0A087WYI0, A0A087WYJ0, A0A087WYJ3, A0A087WYL7, A0A087WYM1, A0A087WYM5, A0A087WYR5, A0A087WYT3, A0A087WYV3, A0A087WZ11, A0A087WZ19, A0A087WZ58, A0A087WZ88, A0A087WZ97, A0A087WZC2, A0A087WZE9, A0A087WZK6, A0A087WZQ2, A0A087WZX0, A0A087X090, A0A087X0D9, A0A087X0E7
A0A087X0H9, A0A087X0J6, A0A087X0N0, A0A087X0N3, A0A087X0T5, A0A087X0U3, A0A087X0W9, A0A087X0Y2, A0A087X159, A0A087X1B2, A0A087X1B5, A0A087X1B7, A0A087X1E4, A0A087X1K9, A0A087X1N3, A0A087X1P4, A0A087X1P5, A0A087X1Q1, A0A087X1R1, A0A087X1R4, A0A087X1R7, A0A087X1S6, A0A087X1S7, A0A087X1W9, A0A087X248, A0A087X256, A0A087X282, A0A087X2A7, A0A087X2B0, A0A087X2C2, A0A087X2F1, A0A087X2H0, A0A087X2I1, A0A087X2I4, A0A087X2I7, A0A087X2I9, A0A096LPD8, A0A0A0MQR2, A0A0A0MQR4, A0A0A0MQS0, A0A0A0MQS1, A0A0A0MQT0, A0A0A0MQT4, A0A0A0MQU6, A0A0A0MQW3, A0A0A0MQW8, A0A0A0MQX8, A0A0A0MQZ6, A0A0A0MR03, A0A0A0MR11
A0A0A0MR33, A0A0A0MR47, A0A0A0MR50, A0A0A0MR80, A0A0A0MR87, A0A0A0MR93, A0A0A0MR98, A0A0A0MRA5, A0A0A0MRC4, A0A0A0MRE5, A0A0A0MRF5, A0A0A0MRH8, A0A0A0MRI2, A0A0A0MRK1, A0A0A0MRK5, A0A0A0MRN4, A0A0A0MRP6, A0A0A0MRQ7, A0A0A0MRR5, A0A0A0MRS1, A0A0A0MRS8, A0A0A0MRT2, A0A0A0MRT5, A0A0A0MRV4, A0A0A0MRV7, A0A0A0MRX1, A0A0A0MRX8, A0A0A0MRY0, A0A0A0MRY9, A0A0A0MRZ1, A0A0A0MRZ4, A0A0A0MS38, A0A0A0MS58, A0A0A0MS69, A0A0A0MSA9, A0A0A0MSH9, A0A0A0MSI2, A0A0A0MSI3, A0A0A0MSK4, A0A0A0MSM0, A0A0A0MSS3, A0A0A0MSS8, A0A0A0MSU1, A0A0A0MSW5, A0A0A0MSX3, A0A0A0MSY9, A0A0A0MT33, A0A0A0MT35, A0A0A0MT83, A0A0A0MTJ2
A0A0A0MTL7, A0A0A0MTM3, A0A0A0MTN0, A0A0A0MTQ4, A0A0A0MTS4, A0A0A0MTT2, A0A0A6YYI5, A0A0A6YYI9, A0A0A6YYJ8, A0A0B4J1R8, A0A0B4J1S8, A0A0B4J1S9, A0A0B4J1T8, A0A0B4J1V9, A0A0B4J1Y0, A0A0B4J1Y2, A0A0B4J1Z1, A0A0B4J287, A0A0B4J2C2, A0A0B4J2F3, A0A0B4J2F8, A0A0C3SFZ7, A0A0C3SFZ9, A0A0C4DFL8, A0A0C4DFM0, A0A0C4DFM2, A0A0C4DFM4, A0A0C4DFM5, A0A0C4DFN2, A0A0C4DFN3, A0A0C4DFP1, A0A0C4DFQ2, A0A0C4DFR4, A0A0C4DFS6, A0A0C4DFT8, A0A0C4DFU7, A0A0C4DFV9, A0A0C4DFW2, A0A0C4DFW7, A0A0C4DFW9, A0A0C4DFX7, A0A0C4DFX9, A0A0C4DFY4, A0A0C4DFY7, A0A0C4DFZ6, A0A0C4DG02, A0A0C4DG07, A0A0C4DG21, A0A0C4DG38, A0A0C4DG40
A0A0C4DG41, A0A0C4DG42, A0A0C4DG49, A0A0C4DG89, A0A0C4DGA6, A0A0C4DGA7, A0A0C4DGB1, A0A0C4DGK1, A0A0C4DGL3, A0A0C4DGM5, A0A0C4DGN4, A0A0C4DGP0, A0A0C4DGQ3, A0A0C4DGQ5, A0A0C4DGQ6, A0A0C4DGR0, A0A0C4DGR2, A0A0C4DGS8, A0A0C4DGT3, A0A0C4DGU2, A0A0C4DGU5, A0A0C4DGU8, A0A0C4DGV0, A0A0C4DGV1, A0A0C4DGV9, A0A0C4DH01, A0A0C4DH12, A0A0C4DH16, A0A0C4DH22, A0A0C4DH65, A0A0D2X7Z3, A0A0D9SEJ5, A0A0D9SEJ8, A0A0D9SEM5, A0A0D9SEN7, A0A0D9SEQ7, A0A0D9SEW3, A0A0D9SF94, A0A0D9SFD0, A0A0D9SFE4, A0A0D9SFF0, A0A0D9SFQ2, A0A0D9SG71, A0A0D9SGD3, A0A0D9SGH8, A0A0D9SGI5, A0A0D9SGJ6, A0A0G2JH29, A0A0J9YX62, A0A0J9YYF7
A0A0R4J2E4, A0A0R4J2E6, A0A0R4J2E8, A0A0R4J2F2, A0A0R4J2G5, A0A0R4J2G7, A0A0U1RQD2, A0A0U1RQW6, A0A0U1RQX7, A0A0U1RR07, A0A0U1RRA6, A0A0U1RRB6, A0A140TA84, A0A140TA86, A0A1B0GTB8, A0A1B0GTX1, A0A1B0GU38, A0A1B0GUN6, A0A1B0GV05, A0A1B0GV09, A0A1B0GV70, A0A1B0GVB8, A0A1B0GVD3, A0A1B0GVK1, A0A1B0GVP4, A0A1B0GVR6, A0A1B0GVV3, A0A1B0GVW8, A0A1B0GW91, A0A1B0GWB8, A0A1B0GWD5, A0A1C7CYX1, A0A1C7CYY6, A0A1D5RMU6, A0A1W2PPD9, A0A1W2PPG2, A0A1W2PPJ9, A0A1W2PQE0, A0A1W2PQE8, A0A1W2PQF1, A0A1W2PQM3, A0A1W2PQQ0, A0A1W2PQW2, A0A1W2PR00, A0A1W2PR02, A0A1W2PR07, A0A1W2PR17, A0A1W2PRA3, A0A1W2PRA8, A0A1W2PRB5
A0A1W2PRL0, A0A1W2PS04, A0A1W2PS94, A0A1X7SBR1, A0A286YEW8, A0A286YF72, A0A286YF73, A0A286YFF1, A0A286YFF8, A0A286YFI8, A0A286YFM2, A0A2P0CTB1, A0A2P0CTH9, A0A2R8Y212, A0A2R8Y2R4, A0A2R8Y358, A0A2R8Y4D3, A0A2R8Y4H2, A0A2R8Y4I8, A0A2R8Y4K2, A0A2R8Y566, A0A2R8Y5J0, A0A2R8Y5J3, A0A2R8Y5N3, A0A2R8Y5U1, A0A2R8Y5X2, A0A2R8Y651, A0A2R8Y653, A0A2R8Y6A4, A0A2R8Y6F3, A0A2R8Y6F8, A0A2R8Y6I6, A0A2R8Y6K4, A0A2R8Y6P0, A0A2R8Y6S3, A0A2R8Y6W5, A0A2R8Y701, A0A2R8Y7C3, A0A2R8Y7C5, A0A2R8Y7G8, A0A2R8Y7J6, A0A2R8Y7T2, A0A2R8Y7V8, A0A2R8Y7W8, A0A2R8Y7Y4, A0A2R8Y7Z4, A0A2R8Y849, A0A2R8Y883, A0A2R8Y8A7, A0A2R8YCS7
A0A2R8YD63, A0A2R8YD85, A0A2R8YD89, A0A2R8YDB8, A0A2R8YDJ8, A0A2R8YDN7, A0A2R8YDT5, A0A2R8YDU8, A0A2R8YE23, A0A2R8YE77, A0A2R8YEM2, A0A2R8YEM9, A0A2R8YEU8, A0A2R8YEZ2, A0A2R8YEZ4, A0A2R8YF57, A0A2R8YFK9, A0A2R8YFL0, A0A2R8YFP9, A0A2R8YFS5, A0A2R8YFV2, A0A2R8YFX5, A0A2R8YGM9, A0A2R8YGQ3, A0A2R8YH84, A0A2R8YHG5, A0AUL9, A0AV05, A0AV47, A0AVG3, A0AVN2, A0AVN6, A0JLR2, A0JLS3, A0MNN4, A0MNP0, A0MNP2, A0PHL1, A0PJ70, A0PJ92, A0PJF8, A0PJJ0, A0PJJ2, A1A4Z1, A1A525, A1A5D2, A1BG, A1CF, A1L2Z2, A1L3A9
A1L3Z9, A1YLA1, A1YLA2, A1Z5I9, A2A2L6, A2A369, A2A3R5, A2A3R6, A2ABF8, A2ABF9, A2BDD9, A2BEK1, A2I2N5, A2I2P5, A2RRC6, A2RRE0, A2RRL9, A2RU78, A2RUF7, A2TDB8, A2VDI1, A2VDJ6, A3EZ84, A3F768, A3F769, A3KFJ0, A3KME0, A4D0P7, A4D0Q3, A4D0W0, A4D105, A4D177, A4D182, A4D1K0, A4D1T0, A4D1W6, A4D202, A4D275, A4D299, A4D2F2, A4D2J9, A4D7V5, A4FU77, A4FUJ8, A4LAA3, A4PB67, A4PB68, A4UHR0, A5CKE2, A5D6Y3
A5JUZ3, A5PLL3, A6NCB9, A6NDF3, A6NEM2, A6NF31, A6NFQ9, A6NFS0, A6NFV8, A6NG10, A6NGX6, A6NHG8, A6NHU9, A6NHV6, A6NMQ1, A6NN97, A6NNK5, A6PW57, A7E2X7, A7UKX8, A8K1M9, A8K340, A8K7Q2, A8K8L2, A8KAD9, A8MQ02, A8MQ07, A8MRB1, A8MTF1, A8MTK3, A8MTS1, A8MTV0, A8MU33, A8MUD9, A8MUM1, A8MUP8, A8MX02, A8MXE8, A8MXP9, A8MYK1, A8MYV2, A8MZF9, A9IYQ1, A9Z1W1, A9Z1X7, AAAS, AAGAB, AAK1, AAMDC, AAMP
AAR2, AARSD1, AATF, ABCA1, ABCA10, ABCA12, ABCA3, ABCA4, ABCA5, ABCA6, ABCB1, ABCB4, ABCB6, ABCB8, ABCC5, ABCC6, ABCC8, ABCC9, ABCF1, ABCF3, ABCG2, ABCG5, ABHD11, ABHD14B, ABHD15, ABHD2, ABHD3, ABHD4, ABHD6, ABHD8, ABI1, ABI2, ABI3, ABI3BP, ABITRAM, ABL1, ABL2, ABLIM1, ABLIM2, ABLIM3, ABR, ABRA, ABRACL, ABRAXAS1, ABRAXAS2, ABT1, ABTB1, ABTB2, ABTB3, ACACA
ACACB, ACAD11, ACAD9, ACADM, ACADS, ACADVL, ACAP1, ACAP3, ACAT2, ACBD4, ACBD5, ACBD6, ACD, ACIN1, ACKR2, ACLY, ACOT12, ACOT7, ACOT9, ACOX1, ACOXL, ACP1, ACR, ACRBP, ACSF2, ACSL1, ACSL3, ACSL5, ACSS2, ACTA2, ACTB, ACTBL2, ACTL6A, ACTL6B, ACTL7A, ACTL7B, ACTN1, ACTN4, ACTR10, ACTR2, ACTR3, ACTR3B, ACTR5, ACTR6, ACTR8, ACVR1, ACVR2B, ACYP1, ACYP2, ADAD2
ADAM10, ADAM12, ADAM19, ADAM32, ADAMTS1, ADAMTS12, ADAMTS13, ADAMTS17, ADAMTS4, ADAMTS5, ADAP1, ADAP2, ADAR, ADARB1, ADARB2, ADAT1, ADAT2, ADAT3, ADCK1, ADCY10, ADCY7, ADD1, ADD2, ADD3, ADGRD1, ADGRG5, ADH1A, ADH1B, ADH1C, ADH4, ADI1, ADIRF, ADISSP, ADK, ADNP, ADNP2, ADPGK, ADPRH, ADPRS, ADRA1A, ADRA1B, ADRM1, AEBP1, AEBP2, AEN, AFAP1L1, AFAP1L2, AFDN, AFF1, AFF2
AFF3, AFF4, AFG2B, AFTPH, AGAP1, AGAP2, AGAP3, AGAP4, AGAP5, AGAP7P, AGBL5, AGER, AGFG1, AGFG2, AGGF1, AGL, AGO1, AGO2, AGO3, AGO4, AGPAT4, AGPS, AGTPBP1, AGTRAP, AHCTF1, AHCYL2, AHDC1, AHI1, AHNAK, AHNAK2, AHR, AHRR, AHSA2P, AICDA, AIF1, AIFM1, AIFM3, AIM2, AIMP1, AIPL1, AIRE, AIRIM, AJUBA, AK2, AK6, AK7, AK9, AKAP10, AKAP11, AKAP12
AKAP17A, AKAP3, AKAP4, AKAP5, AKAP6, AKAP7, AKAP8, AKAP8L, AKIP1, AKIRIN1, AKIRIN2, AKNA, AKNAD1, AKR1A1, AKR1B1, AKR1C2, AKR1C3, AKR1C4, AKR1D1, AKR7L, AKT1, AKT1S1, AKT2, AKT3, ALAD, ALAS1, ALB, ALDH1A3, ALDH1B1, ALDH1L2, ALDH6A1, ALDOC, ALG1, ALG14, ALG2, ALG8, ALK, ALKBH1, ALKBH2, ALKBH3, ALKBH5, ALKBH8, ALOX12, ALOX5, ALOX5AP, ALPK3, ALS2, ALX1, ALX3, ALX4
ALYREF, AMACR, AMBRA1, AMD1, AMDHD2, AMER1, AMER2, AMER3, AMFR, AMIGO1, AMIGO2, AMMECR1, AMMECR1L, AMOT, AMOTL1, AMOTL2, AMPD2, AMPD3, AMT, AMZ1, AMZ2, ANAPC1, ANAPC10, ANAPC11, ANAPC13, ANAPC15, ANAPC16, ANAPC2, ANAPC4, ANAPC5, ANAPC7, ANG, ANGEL1, ANGEL2, ANGPTL4, ANGPTL8, ANK2, ANK3, ANKAR, ANKDD1A, ANKEF1, ANKIB1, ANKMY1, ANKMY2, ANKRA2, ANKRD1, ANKRD11, ANKRD12, ANKRD13B, ANKRD13C
ANKRD13C-DT, ANKRD13D, ANKRD17, ANKRD18A, ANKRD2, ANKRD22, ANKRD23, ANKRD29, ANKRD30A, ANKRD33B, ANKRD34A, ANKRD36B, ANKRD36BP1, ANKRD37, ANKRD39, ANKRD40CL, ANKRD42, ANKRD44, ANKRD49, ANKRD50, ANKRD52, ANKRD53, ANKRD54, ANKRD55, ANKRD6, ANKRD65, ANKRD7, ANKRD9, ANKS1A, ANKS1B, ANKS3, ANKS4B, ANKS6, ANKZF1, ANLN, ANP32A, ANP32B, ANP32CP, ANP32E, ANXA1, ANXA10, ANXA11, ANXA13, ANXA2R, ANXA4, ANXA5, ANXA7, ANXA8, ANXA8L1, ANXA9
AOPEP, AP1AR, AP1G1, AP1G2, AP1M1, AP1M2, AP2A2, AP2M1, AP3B1, AP3B2, AP3D1, AP3M1, AP3M2, AP4B1, AP4E1, AP4M1, AP4S1, AP5B1, AP5M1, AP5S1, AP5Z1, APAF1, APBA1, APBB1, APBB1IP, APBB2, APBB3, APC, APC2, APEH, APEX1, APEX2, API5, APIP, APLF, APLP2, APOBEC1, APOBEC3A, APOBEC3B, APOBEC3C, APOBEC3F, APOBEC3G, APOBEC3H, APOC3, APOE, APOL2, APOL3, APOL6, APOLD1, APOOL
APP, APPBP2, APPL1, APPL2, APRT, APTX, AQP1, AQP11, AQP3, AQR, AR, ARAF, ARAP1, ARAP2, ARB2A, ARC, AREL1, ARF1, ARFGAP1, ARFGAP2, ARFGAP3, ARFGEF1, ARFGEF2, ARFGEF3, ARFIP1, ARFIP2, ARGLU1, ARHGAP10, ARHGAP11A, ARHGAP12, ARHGAP15, ARHGAP17, ARHGAP18, ARHGAP19, ARHGAP20, ARHGAP21, ARHGAP22, ARHGAP23, ARHGAP24, ARHGAP25, ARHGAP26, ARHGAP27, ARHGAP28, ARHGAP29, ARHGAP31, ARHGAP32, ARHGAP33, ARHGAP35, ARHGAP36, ARHGAP39
ARHGAP4, ARHGAP42, ARHGAP44, ARHGAP45, ARHGAP5, ARHGAP8, ARHGAP9, ARHGEF1, ARHGEF10, ARHGEF11, ARHGEF12, ARHGEF16, ARHGEF19, ARHGEF2, ARHGEF25, ARHGEF26, ARHGEF28, ARHGEF3, ARHGEF37, ARHGEF38, ARHGEF5, ARHGEF6, ARHGEF7, ARID1A, ARID1B, ARID2, ARID3A, ARID3B, ARID3C, ARID4A, ARID4B, ARID5A, ARID5B, ARIH1, ARIH2, ARK2C, ARK2N, ARL13B, ARL14EP, ARL2, ARL3, ARL4A, ARL4C, ARL4D, ARL6, ARL6IP4, ARL6IP6, ARMC1, ARMC2, ARMC5
ARMC7, ARMC8, ARMC9, ARMCX1, ARMCX2, ARMCX3, ARMCX4, ARMCX5, ARMT1, ARNT, ARNT2, ARPC1A, ARPC1B, ARPC2, ARPC3, ARPP21, ARR3, ARRB1, ARRB2, ARRDC1, ARRDC1-AS1, ARRDC2, ARRDC3, ARRDC5, ARSJ, ARSK, ARV1, ARVCF, ARX, AS3MT, ASAP1, ASAP3, ASB1, ASB10, ASB13, ASB14, ASB15, ASB16, ASB18, ASB3, ASB4, ASB6, ASB7, ASCC1, ASCC2, ASCC3, ASCL1, ASCL2, ASCL3, ASCL4
ASF1A, ASF1B, ASH1L, ASH2L, ASIC3, ASPM, ASPSCR1, ASRGL1, ASS1, ASTN1, ASTN2, ASXL1, ASXL2, ASXL3, ASZ1, ATAD1, ATAD2, ATAD2B, ATAD3A, ATAD3B, ATAD3C, ATAD5, ATAT1, ATCAY, ATE1, ATF1, ATF2, ATF3, ATF4, ATF5, ATF6, ATF6B, ATF7, ATF7IP, ATF7IP2, ATG10, ATG101, ATG13, ATG14, ATG16L1, ATG16L2, ATG2A, ATG2B, ATG4B, ATG4C, ATG7, ATG9B, ATM, ATMIN, ATN1
ATOH1, ATOH8, ATOSA, ATOSB, ATOX1, ATP10D, ATP13A1, ATP13A3, ATP13A4, ATP1A1, ATP1A2, ATP1B4, ATP2A2, ATP2A3, ATP2B1, ATP2B4, ATP5F1A, ATP5F1B, ATP5F1C, ATP5MJ, ATP5PB, ATP5PD, ATP6V0A1, ATP6V0E2, ATP6V1A, ATP6V1B1, ATP6V1C1, ATP6V1C2, ATP6V1D, ATP6V1E1, ATP6V1E2, ATP6V1F, ATP6V1G1, ATP6V1G2, ATP6V1G3, ATP8A2, ATP8B4, ATPAF2, ATPSCKMT, ATR, ATRAID, ATRIP, ATRNL1, ATRX, ATXN1, ATXN10, ATXN1L, ATXN2, ATXN2L, ATXN3
ATXN3L, ATXN7, ATXN7L1, ATXN7L2, ATXN7L3, ATXN7L3B, AUNIP, AUP1, AURKA, AURKAIP1, AURKB, AURKC, AUTS2, AVEN, AVPI1, AXDND1, AXIN1, AXIN2, AZI2, AZIN1, AZIN2, B0QXZ6, B0QY83, B0QY90, B0QYH2, B0QYI1, B0QYL9, B0QYP2, B0QYS6, B0QZ18, B0QZ35, B0QZ60, B0V023, B0ZBF6, B1AHC9, B1AK85, B1AK88, B1AKB6, B1AKN3, B1AKP1, B1AKZ5, B1AL05, B1ALD3, B1ALF6, B1ALG1, B1ALK7, B1AM27, B1AMS2, B1AMU0, B1AMU3
B1AN62, B1APY9, B1AQ61, B1AQP5, B1AVT0, B1AXG1, B1B154, B2M, B2RCW4, B2WTI3, B3GALNT2, B3GNT4, B3GNT5, B3GNT9, B3GNTL1, B3KM87, B3KNS4, B3KPE6, B3KPP5, B3KQ25, B3KRF7, B3KT41, B3KT61, B3KT64, B3KTJ9, B3KTT3, B3KUB4, B3KUF4, B3KUN7, B3KVK8, B3KVL5, B3KVM3, B3KXV3, B3KY63, B3KY94, B3VCF4, B3VCF5, B3VCF6, B4DDF4, B4DDH2, B4DEI9, B4DEY6, B4DF87, B4DF95, B4DFJ1, B4DFW0, B4DG22, B4DG57, B4DGZ4, B4DHN5
B4DHQ6, B4DIB9, B4DIG0, B4DJV5, B4DJW4, B4DK25, B4DK69, B4DK77, B4DLD3, B4DLN1, B4DMI0, B4DMT0, B4DMT1, B4DND0, B4DNT1, B4DP64, B4DPY1, B4DPZ0, B4DQ75, B4DQT1, B4DR80, B4DRK2, B4DRP8, B4DRR6, B4DRX9, B4DT06, B4DT28, B4DT40, B4DTF2, B4DUA4, B4DUA7, B4DUT8, B4DV37, B4DVN3, B4DWG0, B4DXD0, B4DXK0, B4DXS2, B4DY08, B4DY09, B4DYM4, B4DYP1, B4DZ31, B4DZ60, B4DZ85, B4DZA8, B4DZG1, B4DZS0, B4E059, B4E0K5
B4E0K6, B4E107, B4E127, B4E128, B4E1H0, B4E1M0, B4E372, B4E3L3, B4E3T4, B4GALNT4, B4GALT2, B5LMG6, B5MBY4, B5MCB3, B5MCG9, B5MCT2, B5MCT7, B5MCU0, B5MCW2, B5MCW3, B5MCX7, B5MCZ6, B5MCZ8, B5MD87, B5MDQ0, B5MDW0, B5ME60, B6DU75, B7WNQ9, B7WNX0, B7WP89, B7WPD9, B7WPH3, B7Z1P2, B7Z1U7, B7Z2J6, B7Z2K3, B7Z2T3, B7Z306, B7Z326, B7Z3B5, B7Z3H4, B7Z3P7, B7Z3Z9, B7Z4B8, B7Z4J8, B7Z4N4, B7Z4W5, B7Z503, B7Z589
B7Z5N5, B7Z5P7, B7Z5R6, B7Z637, B7Z645, B7Z673, B7Z683, B7Z6P0, B7Z7B0, B7Z7F3, B7Z7U4, B7Z836, B7ZAA0, B7ZAG0, B7ZAR1, B7ZAV2, B7ZAX5, B7ZB17, B7ZBC8, B7ZBD5, B7ZBT2, B7ZC38, B7ZCA0, B7ZKP5, B7ZLG1, B7ZLH2, B7ZLQ5, B7ZLQ8, B7ZM79, B7ZM87, B8ZZB3, B8ZZF2, B8ZZI4, B8ZZI7, B8ZZJ6, B8ZZK1, B8ZZQ6, B8ZZS2, B8ZZS4, B8ZZX6, B8ZZZ7, B9A047, B9A071, B9VVT8, BAALC, BABAM1, BABAM2, BACC1, BACH1, BACH2
BAG1, BAG2, BAG3, BAG4, BAG6, BAHCC1, BAHD1, BAIAP2, BAIAP2L1, BAMBI, BANF1, BANK1, BANP, BAP1, BARD1, BARHL1, BARHL2, BARX1, BARX2, BASP1, BATF, BATF2, BATF3, BAX, BAZ1A, BAZ1B, BAZ2A, BAZ2B, BBC3, BBLN, BBOF1, BBS12, BBS5, BBX, BCAM, BCAP31, BCAR1, BCAR3, BCAS1, BCAS2, BCAS3, BCCIP, BCDIN3D, BCE1, BCL10, BCL11A, BCL11B, BCL2, BCL2L1, BCL2L11
BCL2L12, BCL2L13, BCL2L14, BCL3, BCL6, BCL6B, BCL7A, BCL7B, BCL7C, BCL9, BCL9L, BCLAF1, BCLAF3, BCOR, BCORL1, BCR, BDH1, BDNF, BDP1, BEGAIN, BEND2, BEND3, BEND4, BEND7, BET1L, BEX1, BEX2, BEX3, BEX4, BFAR, BFSP1, BHLHA15, BHLHA9, BHLHE23, BHLHE40, BHLHE41, BICC1, BICD2, BICDL1, BICDL2, BICRA, BICRAL, BIK, BIN1, BIN2, BIRC2, BIRC3, BIRC5, BIRC7, BIRC8
BIVM, BLCAP, BLK, BLM, BLMH, BLNK, BLOC1S3, BLOC1S5, BLTP1, BLTP2, BLTP3A, BLTP3B, BLVRB, BLZF1, BMAL1, BMAL2, BMERB1, BMF, BMI1, BMP2K, BMP7, BMPR2, BMS1, BMX, BNC1, BNC2, BNIP1, BNIP2, BNIP3, BNIP3L, BNIPL, BOC, BOD1, BOD1L1, BOK, BOLA2, BOLA3, BOP1, BORA, BORCS5, BORCS6, BORCS7, BORCS8, BPGM, BPNT1, BPNT2, BPTF, BPY2, BRAF, BRAP
BRAT1, BRCA1, BRCA2, BRCC3, BRD1, BRD10, BRD2, BRD3, BRD4, BRD7, BRD8, BRD9, BRDT, BRF1, BRF2, BRI3BP, BRICD5, BRINP2, BRIP1, BRIX1, BRK1, BRME1, BRMS1, BRMS1L, BROX, BRPF1, BRPF3, BRSK1, BRSK2, BRWD1, BRWD3, BSDC1, BSN, BSND, BSPRY, BTAF1, BTBD1, BTBD10, BTBD16, BTBD18, BTBD3, BTBD6, BTBD7, BTBD8, BTBD9, BTF3, BTF3L4, BTG1, BTG2, BTG4
BTRC, BUB1, BUB1B, BUB3, BUD13, BUD23, BUD31, BYSL, C10orf120, C10orf55, C10orf62, C10orf90, C10orf95, C11orf52, C11orf54, C11orf68, C11orf71, C12orf57, C14orf93, C15orf39, C15orf40, C15orf61, C16orf46, C16orf78, C16orf87, C16orf89, C17orf50, C18orf21, C18orf32, C19orf12, C19orf44, C19orf47, C19orf53, C19orf73, C1D, C1GALT1, C1QBP, C1QTNF6, C1S, C1orf105, C1orf159, C1orf174, C1orf21, C1orf216, C1orf226, C1orf52, C1orf87, C1orf94, C20orf173, C20orf203
C20orf96, C21orf58, C22orf23, C22orf31, C2CD2, C2CD2L, C2CD3, C2CD5, C2CD6, C2orf15, C2orf42, C2orf48, C2orf49, C2orf68, C2orf72, C3orf20, C3orf33, C3orf36, C3orf38, C3orf62, C3orf70, C4orf17, C4orf33, C4orf46, C5orf22, C5orf24, C5orf34, C5orf46, C6ZRJ7, C6ZRK5, C6orf132, C6orf136, C6orf141, C6orf163, C6orf47, C6orf62, C7orf25, C8C3P2, C8orf34, C8orf48, C8orf82, C9IY40, C9IYI1, C9IYN7, C9IZ01, C9IZF4, C9IZQ6, C9IZS8, C9J050, C9J0I9
C9J0K6, C9J0Q5, C9J167, C9J2Y9, C9J384, C9J4K0, C9J4K5, C9J5P1, C9J5W8, C9J7K9, C9J7T9, C9J8U2, C9J9G2, C9J9P4, C9JA08, C9JA69, C9JA90, C9JAB2, C9JC32, C9JCE0, C9JE12, C9JE98, C9JEA7, C9JES0, C9JEV6, C9JFV4, C9JFX4, C9JFZ1, C9JI92, C9JJV6, C9JLB7, C9JLU1, C9JMY0, C9JNE2, C9JP00, C9JQ41, C9JQV0, C9JQV6, C9JQY5, C9JR67, C9JRX8, C9JTB0, C9JU35, C9JVC3, C9JVE2, C9JVQ0, C9JWJ8, C9JX80, C9JXC3, C9JXM3
C9JY28, C9JYE9, C9JYJ0, C9JYM0, C9JYQ9, C9JZP6, C9K0J5, C9orf152, C9orf40, C9orf43, C9orf72, C9orf78, CA12, CA9, CAAP1, CAB39, CABIN1, CABLES1, CABLES2, CABP4, CABYR, CACFD1, CACNA1A, CACNA1D, CACNA1G, CACNA1H, CACNB1, CACNB2, CACNB3, CACNB4, CACTIN, CACUL1, CACYBP, CAD, CADM4, CADPS, CADPS2, CAGE1, CALB1, CALB2, CALCOCO1, CALCOCO2, CALD1, CALHM3, CALM1, CALM2, CALM3, CALML6, CALR, CALR3
CALY, CAMK1, CAMK1D, CAMK2B, CAMK2D, CAMK2N2, CAMK4, CAMKK1, CAMKK2, CAMKMT, CAMKV, CAMLG, CAMSAP1, CAMSAP2, CAMSAP3, CAMTA1, CAMTA2, CAND1, CAND2, CAP1, CAP2, CAPG, CAPN10, CAPN13, CAPN15, CAPN3, CAPN7, CAPN8, CAPNS1, CAPRIN1, CAPRIN2, CAPS, CAPSL, CAPZA1, CAPZA3, CAPZB, CARD14, CARD16, CARD17P, CARD18, CARD19, CARD6, CARD8, CARF, CARHSP1, CARM1, CARMIL1, CARNMT1, CARS2, CASC3
CASD1, CASK, CASKIN1, CASP1, CASP10, CASP14, CASP2, CASP3, CASP4, CASP5, CASP6, CASP7, CASP8, CASP8AP2, CASP9, CASQ1, CASS4, CAST, CASTOR3P, CASZ1, CATIP, CATSPERD, CATSPERG, CAV1, CAV2, CAVIN1, CAVIN2, CAVIN3, CAVIN4, CBARP, CBFA2T2, CBFA2T3, CBFB, CBL, CBLB, CBLC, CBLL1, CBLL2, CBLN3, CBR1, CBR3, CBS, CBX1, CBX2, CBX3, CBX4, CBX5, CBX6, CBX7, CBX8
CBY1, CBY2, CC2D1A, CC2D1B, CC2D2A, CCAR1, CCAR2, CCDC102A, CCDC102B, CCDC106, CCDC107, CCDC110, CCDC112, CCDC116, CCDC117, CCDC12, CCDC121, CCDC122, CCDC124, CCDC125, CCDC126, CCDC127, CCDC13, CCDC136, CCDC137, CCDC138, CCDC14, CCDC140, CCDC141, CCDC144A, CCDC144NL, CCDC148, CCDC149, CCDC150, CCDC152, CCDC158, CCDC159, CCDC174, CCDC18, CCDC181, CCDC183, CCDC184, CCDC185, CCDC186, CCDC190, CCDC197, CCDC22, CCDC24, CCDC25, CCDC27
CCDC28A, CCDC28B, CCDC30, CCDC32, CCDC33, CCDC34, CCDC40, CCDC47, CCDC51, CCDC59, CCDC6, CCDC60, CCDC61, CCDC62, CCDC66, CCDC7, CCDC71, CCDC73, CCDC74A, CCDC74B, CCDC77, CCDC78, CCDC8, CCDC82, CCDC83, CCDC85A, CCDC85B, CCDC85C, CCDC86, CCDC87, CCDC88A, CCDC88B, CCDC88C, CCDC89, CCDC9, CCDC91, CCDC92, CCDC93, CCDC97, CCDC9B, CCHCR1, CCL2, CCL5, CCM2, CCM2L, CCN4, CCNA1, CCNA2, CCNB1, CCNB1IP1
CCNB2, CCNB3, CCNC, CCND1, CCND2, CCND3, CCNDBP1, CCNE1, CCNE2, CCNF, CCNG1, CCNG2, CCNH, CCNI, CCNI2, CCNJ, CCNJL, CCNK, CCNL1, CCNL2, CCNO, CCNQ, CCNT1, CCNT2, CCNY, CCNYL1, CCP110, CCPG1, CCR7, CCS, CCSER1, CCSER2, CCT4, CCT5, CCT8, CD19, CD248, CD2AP, CD2BP2, CD33, CD34, CD36, CD48, CD69, CD72, CD74, CD79B, CD80, CD96, CDA
CDADC1, CDAN1, CDC123, CDC14A, CDC14B, CDC16, CDC20, CDC20B, CDC23, CDC25A, CDC25B, CDC25C, CDC26, CDC27, CDC34, CDC40, CDC42, CDC42BPA, CDC42BPG, CDC42SE1, CDC45, CDC5L, CDC6, CDC7, CDC73, CDCA2, CDCA4, CDCA5, CDCA7, CDCA7L, CDCA8, CDH13, CDH17, CDH24, CDHR3, CDHR5, CDIN1, CDIP1, CDIPT, CDK1, CDK10, CDK11A, CDK11B, CDK12, CDK13, CDK14, CDK15, CDK16, CDK17, CDK18
CDK19, CDK2, CDK20, CDK2AP1, CDK2AP2, CDK3, CDK4, CDK5, CDK5R1, CDK5R2, CDK5RAP1, CDK5RAP2, CDK5RAP3, CDK6, CDK7, CDK8, CDK9, CDKL1, CDKL2, CDKL3, CDKL4, CDKL5, CDKN1A, CDKN1B, CDKN1C, CDKN2A, CDKN2AIP, CDKN2AIPNL, CDKN2B, CDKN2C, CDKN2D, CDKN3, CDPF1, CDR1, CDR2, CDR2L, CDRT15P3, CDRT4, CDS1, CDT1, CDV3, CDX1, CDX2, CDX4, CDY1, CDY2A, CDYL, CDYL2, CEACAM19, CEBPA
CEBPB, CEBPD, CEBPE, CEBPG, CEBPZ, CECR2, CEFIP, CELF1, CELF2, CELF3, CELF4, CELF5, CELSR1, CENATAC, CEND1, CENPA, CENPB, CENPBD1P, CENPC, CENPE, CENPF, CENPH, CENPI, CENPL, CENPM, CENPN, CENPP, CENPQ, CENPS, CENPT, CENPU, CENPV, CENPW, CENPX, CEP112, CEP126, CEP128, CEP131, CEP152, CEP164, CEP170, CEP170P1, CEP192, CEP20, CEP250, CEP290, CEP295, CEP295NL, CEP350, CEP41
CEP43, CEP44, CEP57, CEP57L1, CEP63, CEP68, CEP70, CEP76, CEP78, CEP83, CEP85, CEP85L, CEP95, CEP97, CERCAM, CERKL, CERS1, CERS2, CERS3, CERS4, CERS5, CERS6, CERT1, CES3, CETN2, CFAP184, CFAP20, CFAP206, CFAP20DC, CFAP210, CFAP263, CFAP299, CFAP410, CFAP418, CFAP43, CFAP45, CFAP46, CFAP47, CFAP52, CFAP58, CFAP65, CFAP68, CFAP73, CFAP74, CFAP77, CFAP90, CFAP91, CFAP97, CFDP1, CFHR1
CFHR2, CFHR5, CFL1, CFL2, CFLAR, CFTR, CGAS, CGGBP1, CGN, CGRRF1, CHAF1A, CHAF1B, CHAMP1, CHAT, CHCHD1, CHCHD10, CHCHD2, CHCHD2P9, CHCHD3, CHCHD4, CHCHD5, CHCHD7, CHCT1, CHD1, CHD1L, CHD2, CHD3, CHD4, CHD5, CHD6, CHD7, CHD8, CHD9, CHEK1, CHEK2, CHERP, CHFR, CHLSN, CHM, CHML, CHMP1A, CHMP1B, CHMP2A, CHMP2B, CHMP4A, CHMP4B, CHMP4BP1, CHMP5, CHMP6, CHMP7
CHN2, CHORDC1, CHP1, CHP2, CHPF, CHPF2, CHRAC1, CHRM1, CHRND, CHST3, CHTF18, CHTF8, CHTOP, CHUK, CHURC1, CIAO1, CIAO2A, CIAO2B, CIAPIN1, CIART, CIB1, CIBAR1, CIC, CIDEA, CIITA, CILK1, CIMAP1C, CIMAP1D, CIMAP3, CIMIP2A, CIMIP4, CIMIP6, CIPC, CIR1, CIRBP, CISD2, CITED1, CITED2, CITED4, CIZ1, CKAP2, CKAP2L, CKAP4, CKAP5, CKS1B, CKS2, CLASP1, CLASP2, CLASRP, CLBA1
CLCA2, CLCF1, CLCN7, CLDN2, CLDND1, CLDND2, CLEC16A, CLEC3B, CLEC4A, CLEC7A, CLHC1, CLIC1, CLIC2, CLIC3, CLIC4, CLIC5, CLIC6, CLINT1, CLK1, CLK2, CLK3, CLK4, CLMN, CLN3, CLNK, CLNS1A, CLOCK, CLP1, CLPTM1, CLPX, CLSPN, CLTC, CLU, CLUAP1, CLUH, CLUHP3, CMAS, CMC1, CMC2, CMIP, CMKLR2, CMPK1, CMSS1, CMTM1, CMTM3, CMTM8, CMTR1, CMTR2, CMYA5, CNBP
CNDP2, CNEP1R1, CNGB1, CNKSR1, CNKSR3, CNN2, CNNM1, CNNM3, CNNM4, CNOT1, CNOT10, CNOT11, CNOT2, CNOT3, CNOT4, CNOT6, CNOT6L, CNOT7, CNOT8, CNOT9, CNP, CNPPD1, CNPY3, CNPY4, CNST, CNTD1, CNTLN, CNTNAP1, CNTRL, CNTROB, COA3, COA5, COA6, COA7, COASY, COBL, COBLL1, COG2, COG3, COG5, COG6, COG7, COG8, COIL, COL12A1, COL14A1, COL23A1, COL24A1, COL25A1, COL2A1
COL6A1, COL6A2, COL9A1, COL9A2, COL9A3, COLEC10, COLEC11, COLGALT2, COMMD1, COMMD10, COMMD2, COMMD3, COMMD4, COMMD5, COMMD6, COMMD7, COMMD8, COMMD9, COP1, COPA, COPB1, COPE, COPG1, COPG2, COPRS, COPS2, COPS3, COPS4, COPS5, COPS6, COPS7A, COPS7B, COPS8, COPS9, COQ3, COQ4, COQ5, COQ7, CORIN, CORO1A, CORO1B, CORO1C, CORO2A, CORO6, CORO7, CORT, COX10, COX11, COX15, COX19
COX4I1, COX6B2, COX7A2L, CPA4, CPA5, CPAP, CPD, CPE, CPEB1, CPEB2, CPEB3, CPEB4, CPED1, CPLANE1, CPLANE2, CPN1, CPNE1, CPNE2, CPNE3, CPNE4, CPNE6, CPNE7, CPS1, CPSF1, CPSF2, CPSF3, CPSF4, CPSF4L, CPSF6, CPSF7, CPT2, CPTP, CRABP2, CRACD, CRACR2B, CRADD, CRAMP1, CRAT, CRB1, CRB2, CRBN, CRCP, CREB1, CREB3, CREB3L1, CREB3L2, CREB3L3, CREB3L4, CREB5, CREBBP
CREBL2, CREBRF, CREBZF, CRELD1, CREM, CRHBP, CRIP2, CRIPT, CRISPLD2, CRK, CRKL, CRNKL1, CRNN, CROCC, CRTAP, CRTC1, CRTC2, CRTC3, CRX, CRY1, CRY2, CRYAA, CRYAB, CRYBA1, CRYBA2, CRYBA4, CRYBB1, CRYBB2, CRYBB3, CRYBG1, CRYBG3, CRYGA, CRYGB, CRYGC, CRYGD, CRYL1, CRYZL1, CSDC2, CSE1L, CSF1R, CSNK1A1, CSNK1A1L, CSNK1D, CSNK1E, CSNK1G1, CSNK1G2, CSNK1G3, CSNK2A1, CSNK2A2, CSNK2A3
CSNK2B, CSPG4, CSPG5, CSPP1, CSRNP1, CSRNP2, CSRNP3, CSRP1, CSRP2, CSRP3, CST11, CSTA, CSTB, CSTF1, CSTF2, CSTF2T, CSTF3, CSTPP1, CT45A1, CT45A10, CT45A3, CT45A5, CT45A6, CT45A7, CTAG1B, CTAG2, CTBP1, CTBP2, CTC1, CTCF, CTCFL, CTDNEP1, CTDP1, CTDSP1, CTDSP2, CTDSPL, CTDSPL2, CTF1, CTHRC1, CTIF, CTNNB1, CTNNBIP1, CTNNBL1, CTNND1, CTNND2, CTPS2, CTR9, CTSA, CTSB, CTSC
CTSK, CTSV, CTTN, CTTNBP2, CTTNBP2NL, CTU2, CUEDC1, CUEDC2, CUL1, CUL2, CUL3, CUL4A, CUL4B, CUL5, CUSTOS, CUTC, CUX1, CUX2, CUZD1, CWC15, CWC22, CWC25, CWC27, CWF19L1, CWF19L2, CX3CR1, CXADR, CXCR4, CXXC1, CXXC4, CXXC5, CYB5D1, CYB5D2, CYB5R2, CYB5R3, CYB5R4, CYCS, CYGB, CYLD, CYP11A1, CYP24A1, CYP2B6, CYP2U1, CYP4V2, CYREN, CYRIA, CYRIB, CYSRT1, CYTH1, CYTH2
CYTH3, CYTIP, CYYR1, D1KF47, D3DPQ1, D3DQW7, D3DUE4, D3DUJ3, D3DWX8, D3DX46, D3YTB5, D6R992, D6R9G7, D6R9M0, D6R9U7, D6R9V8, D6R9X2, D6RA00, D6RA89, D6RAA5, D6RAJ6, D6RAX7, D6RAX9, D6RB92, D6RBV3, D6RBZ0, D6RC29, D6RDN0, D6RDW0, D6RDZ2, D6RE79, D6REB3, D6REE6, D6REK3, D6REL5, D6REQ2, D6REX0, D6RFH2, D6RG13, D6RGG3, D6RGJ2, D6RGK2, D6RHC2, D6RIB6, D6RIS4, D6RIU2, D6RJ07, D6RJA0, D6W5Y5, D6W601
D8L7E9, DAAM1, DAAM2, DAB1, DAB2, DAB2IP, DACH1, DACH2, DACT1, DACT2, DACT3, DAG1, DAGLB, DALRD3, DAP, DAP3, DAPK3, DAPL1, DARS2, DAW1, DAXX, DAZ1, DAZ3, DAZ4, DAZAP1, DAZAP2, DAZL, DBF4, DBF4B, DBN1, DBNDD2, DBNL, DBP, DBR1, DCAF1, DCAF10, DCAF11, DCAF12, DCAF12L2, DCAF13, DCAF15, DCAF16, DCAF17, DCAF4, DCAF4L1, DCAF5, DCAF6, DCAF7, DCAF8, DCAKD
DCANP1, DCD, DCDC1, DCDC2, DCK, DCLK1, DCLK2, DCLK3, DCLRE1A, DCLRE1B, DCLRE1C, DCP1A, DCP1B, DCP2, DCPS, DCTD, DCTN1, DCTN2, DCTN3, DCTN4, DCTN5, DCTN6, DCTPP1, DCUN1D1, DCUN1D3, DCUN1D4, DCUN1D5, DCX, DDA1, DDAH1, DDB1, DDB2, DDI2, DDIAS, DDIT3, DDIT4, DDIT4L, DDN, DDOST, DDR1, DDRGK1, DDX1, DDX10, DDX11, DDX12P, DDX17, DDX18, DDX19A, DDX19B, DDX20
DDX21, DDX23, DDX24, DDX25, DDX27, DDX28, DDX31, DDX39A, DDX39B, DDX3X, DDX3Y, DDX4, DDX41, DDX42, DDX43, DDX46, DDX47, DDX49, DDX5, DDX50, DDX51, DDX52, DDX53, DDX54, DDX55, DDX56, DDX59, DDX6, DDX60, DDX60L, DEAF1, DECR1, DEDD, DEDD2, DEF6, DEF8, DEK, DENND1A, DENND1B, DENND1C, DENND2B, DENND2C, DENND2D, DENND4A, DENND4B, DENND4C, DENND5A, DENND5B, DENND6B, DENR
DEPDC1, DEPDC1B, DEPDC5, DEPDC7, DEPP1, DEPTOR, DERA, DERPC, DES, DET1, DEUP1, DEXI, DFFA, DFFB, DGAT1, DGCR2, DGCR6, DGCR6L, DGCR8, DGKA, DGKD, DGKE, DGKI, DGKQ, DGKZ, DHCR24, DHCR7, DHDH, DHFR, DHODH, DHPS, DHRS1, DHRS12, DHRS13, DHRS2, DHRS3, DHRS4, DHRS7, DHX15, DHX16, DHX29, DHX30, DHX32, DHX33, DHX34, DHX35, DHX36, DHX37, DHX38, DHX40
DHX57, DHX58, DHX8, DHX9, DIAPH1, DIAPH2, DICER1, DIDO1, DIMT1, DIO2, DIP2A, DIP2B, DIP2C, DIPK1A, DIPK1B, DIRAS3, DIS3, DIS3L, DIS3L2, DISC1, DISP1, DISP3, DKC1, DLC1, DLD, DLG1, DLG2, DLG3, DLG5, DLGAP2, DLGAP3, DLGAP4, DLGAP5, DLK2, DLST, DLX1, DLX2, DLX3, DLX4, DLX5, DLX6, DMAC2L, DMAP1, DMBX1, DMC1, DMD, DMKN, DMPK, DMRT1, DMRT2

Category: nucleus (part 1 of 4)